12alpha,13alpha-dihydroxyfumitremorgin C prenyltransferase
KEGG ortholog K14134
Symbol: FTMPT2
EC: 2.5.1.110

Reactions catalysed
- Dimethylallyl diphosphate + 12alpha,13alpha-Dihydroxyfumitremorgin C <=> Diphosphate + Fumitremorgin B (R10457)

Pathways
- Staurosporine biosynthesis (map00404)
- Metabolic pathways (map01100)
- Biosynthesis of secondary metabolites (map01110)

Modules
- Fumitremorgin alkaloid biosynthesis, tryptophan + proline => fumitremorgin C/A (M00786)

Functional classification
- KEGG Orthology (KO) > Brite Hierarchies > Protein families: metabolism > Prenyltransferases
- Enzymes > 2. Transferases > 2.5  Transferring alkyl or aryl groups, other than methyl groups > 2.5.1  Transferring alkyl or aryl groups, other than methyl groups (only sub-subclass identified to date) > 2.5.1.110  12alpha,13alpha-dihydroxyfumitremorgin C prenyltransferase
- Prenyltransferases > Compound prenylation > Indole prenyltransferase

References
- Grundmann A et al. FtmPT2, an N-prenyltransferase from Aspergillus fumigatus, catalyses the last step in the biosynthesis of fumitremorgin B. Chembiochem 9:2059-63 (2008) doi:10.1002/cbic.200800240
